MNXR179079: TRANS-RXNBWI-115630.ce.maizeexp.CPD-663_CPD-663

Reaction: UDP-4-dehydro-6-deoxy-alpha-D-glucose [side 1] = UDP-4-dehydro-6-deoxy-alpha-D-glucose [side 2]
Mass and charge balanced. Transport between compartments.
Compounds:
- UDP-4-dehydro-6-deoxy-alpha-D-glucose (MNXM1371495; chebi:85329), C15H20N2O16P2, charge -2, SMILES C[C@H]1O[C@H](OP(=O)([O-])OP(=O)([O-])OC[C@H]2O[C@@H](N3C=CC(=O)NC3=O)[C@H](O)[C@@H]2O)[C@H](O)[C@@H](O)C1=O

The same reaction in each source database:
- ModelSEED rxn29898 (TRANS-RXNBWI-115630.ce.maizeexp.CPD-663_CPD-663): UDP-4-oxo-6-deoxy-D-glucose [outside] = UDP-4-oxo-6-deoxy-D-glucose [inside]
- ModelSEED rxn38770 (TRANS-RXNBWI-115630.cg.maizeexp.CPD-663_CPD-663): UDP-4-oxo-6-deoxy-D-glucose [inside] = UDP-4-oxo-6-deoxy-D-glucose [outside]
